Organism: Escherichia coli O1:K1 / APEC

Sub-pathway: precorrin-2 from uroporphyrinogen III
Step 1 of 1: Siroheme synthase, gene cysG (Ecok1_33480), UniProt A1AGQ2, EC 2.1.1.107, 1.3.1.76, 4.99.1.4
  uroporphyrinogen III + 2 S-adenosyl-L-methionine = precorrin-2 + 2 S-adenosyl-L-homocysteine + H(+) [RHEA:32459]
  precorrin-2 + NAD(+) = sirohydrochlorin + NADH + 2 H(+) [RHEA:15613]
  siroheme + 2 H(+) = sirohydrochlorin + Fe(2+) [RHEA:24360]
  Function: Multifunctional enzyme that catalyzes the SAM-dependent methylations of uroporphyrinogen III at position C-2 and C-7 to form precorrin-2 via precorrin-1. Then it catalyzes the NAD-dependent ring dehydrogenation of precorrin-2 to yield sirohydrochlorin. Finally, it catalyzes the ferrochelation of sirohydrochlorin to yield siroheme.
  Evidence for the pathway: by sequence model

Sub-pathway: sirohydrochlorin from precorrin-2
Step 1 of 1: Siroheme synthase, gene cysG (Ecok1_33480), UniProt A1AGQ2, EC 2.1.1.107, 1.3.1.76, 4.99.1.4
  uroporphyrinogen III + 2 S-adenosyl-L-methionine = precorrin-2 + 2 S-adenosyl-L-homocysteine + H(+) [RHEA:32459]
  precorrin-2 + NAD(+) = sirohydrochlorin + NADH + 2 H(+) [RHEA:15613]
  siroheme + 2 H(+) = sirohydrochlorin + Fe(2+) [RHEA:24360]
  Evidence for the pathway: by sequence model

Pathway: adenosylcobalamin biosynthesis (cofactor biosynthesis) in Escherichia coli O1:K1 / APEC.
